Relations of Homo sapiens ZNF625-ZNF20 in Comparative Toxicogenomics Database, through Pathway Commons

ZNF625-ZNF20 is affected by acrylamide [PMID 32763439].